One subsystem of Richards2016 - Genome-scale metabolic reconstruction of Methanococcus maripaludis (iMR539) (BioModels BIOMD0000001099), a genome-scale metabolic model of Methanococcus maripaludis: 28 reactions and 20 genes.

1. precorrin-6Y:NADP+ oxidoreductase, EC 1.3.1.54
   NADP + Precorrin 6B <-> H+ + Precorrin 6A + NADPH  (cytosol)
   Genes: MMP0599

2. Nicotinate-nucleotide:dimethylbenzimidazole, EC 2.4.2.21
   Dimethylbenzimidazole + Nicotinate ribonucleotide <-> H+ + Niacin + alpha-Ribazole 5'-phosphate  (cytosol)
   Genes: MMP0338

3. alpha-ribazole 5-phosphate phosphatase, EC 3.1.3.73
   H2O + alpha-Ribazole 5'-phosphate -> H+ + Phosphate + alpha-Ribazole  (cytosol)

4. Adenosylcobalamin 5'-phosphate synthase, EC 2.7.8.26
   Adenosylcobinamide-GDP + alpha-Ribazole -> GMP + Calomide  (cytosol)
   Genes: MMP0938

5. sirohydrochlorin cobalt-lyase, EC 4.99.1.3
   Sirohydrochlorin + Co2+ + H2 <-> Cobalt-precorrin 2  (cytosol)
   Genes: MMP0164

6. S-adenosyl-L-methionine:cobalt-factor-II C20-methyltransferase, EC 2.1.1.151
   S-Adenosyl-L-methionine + Cobalt-precorrin 2 <-> H+ + S-Adenosyl-homocysteine + Cobalt-precorrin 3  (cytosol)
   Genes: MMP0319

7. S-Adenosyl-L-methionine:precorrin-4 C20-methyltransferase, EC 2.1.1.130
   H+ + Precorrin 2 + S-Adenosyl-L-methionine <-> S-Adenosyl-homocysteine + Precorrin 3A  (cytosol)
   Genes: MMP0319

8. rxn07589, EC 2.1.1.196
   S-Adenosyl-L-methionine + Cobalt-precorrin 7 <-> CO2 + S-Adenosyl-homocysteine + Cobalt-precorrin 8  (cytosol)
   Genes: MMP1221

9. rxn07587, EC 2.1.1.195
   Cobalt-precorrin 5B + S-Adenosyl-L-methionine <-> H+ + S-Adenosyl-homocysteine + Cobalt-precorrin 6  (cytosol)
   Genes: MMP1203

10. S-Adenosyl-L-methionine:1-precorrin-6Y C5,15-methyltransferase, EC 2.1.1.132
   Precorrin 6B + 2 S-Adenosyl-L-methionine <-> 2 H+ + CO2 + 2 S-Adenosyl-homocysteine + Precorrin 8  (cytosol)
   Genes: MMP1227 or MMP1221

11. S-adenosyl-L-methionine:precorrin-4 C11 methyltransferase, EC 2.1.1.133
   S-Adenosyl-L-methionine + Precorrin 4 <-> H+ + S-Adenosyl-homocysteine + Precorrin 5  (cytosol)
   Genes: MMP1662

12. S-Adenosyl-L-methionine:uroporphyrin-III C-methyltransferase, EC 2.1.1.107
   2 S-Adenosyl-L-methionine + UroporphyrinogenIII <-> 2 H+ + 2 S-Adenosyl-homocysteine + Precorrin 2  (cytosol)
   Genes: MMP0966

13. rxn07588, EC 2.1.1.-, 2.1.1.132
   S-Adenosyl-L-methionine + Cobalt-precorrin 6B <-> H+ + S-Adenosyl-homocysteine + Cobalt-precorrin 7  (cytosol)
   Genes: MMP1227

14. cobalt-precorrin-4 methyltransferase, EC 2.1.1.133
   S-Adenosyl-L-methionine + Cobalt-precorrin 4 <-> Cobalt-precorrin 5 + S-Adenosyl-homocysteine  (cytosol)
   Genes: MMP1662

15. S-Adenosyl-L-methionine:precorrin-3B C17-methyltransferase, EC 2.1.1.131
   S-Adenosyl-L-methionine + Precorrin 3B <-> 2 H+ + S-Adenosyl-homocysteine + Precorrin 4  (cytosol)
   Genes: MMP0953

16. precorrin-3B C17-methyltransferase, EC 2.1.1.131
   S-Adenosyl-L-methionine + Cobalt-precorrin 3 <-> H+ + S-Adenosyl-homocysteine + Cobalt-precorrin 4  (cytosol)
   Genes: MMP0953

17. rxn07586, EC 3.7.1.12
   H2O + Cobalt-precorrin 5 <-> H+ + Cobalt-precorrin 5B + Acetaldehyde  (cytosol)
   Genes: MMP1591

18. precorrin-6A reductase, EC 1.3.1.54
   H+ + NADPH + Cobalt-precorrin 6 <-> NADP + Cobalt-precorrin 6B  (cytosol)
   Genes: MMP0599

19. precorrin-8X methylmutase, EC 5.4.1.2
   Cobalt-precorrin 8 <-> Cobyrinate  (cytosol)
   Genes: MMP0330

20. rxn06979, EC 6.3.1.-
   2 H2O + 2 ATP + 2 L-Glutamine + Cobyrinate <-> 2 H+ + 2 Phosphate + 2 ADP + 2 L-Glutamate + Cob(II)yrinate diamide  (cytosol)
   Genes: MMP1478 or MMP1477 or MMP0028

21. Hydrogenobyrinate  <=> Hydrogenobyrinate a,c diamide
   H2O + 2 ATP + 2 L-Glutamine + Hydrogenobyrinate <-> 2 ADP + PPi + 2 L-Glutamate + Hydrogenobyrinate diamide  (cytosol)
   Genes: MMP1478 or MMP1477 or MMP0028

22. cob(II)yrinic acid-a,c-diamide:FMN oxidoreductase, EC 1.16.8.1
   2 Cob(II)yrinate diamide + FMNH2 -> 2 H+ + FMN + 2 Cob(I)yrinate diamide  (cytosol)
   Genes: MMP0115

23. L-threonine-O-3-phosphate carboxy-lyase, EC 4.1.1.81
   H+ + L-Threonine phosphate -> CO2 + (R)-1-Aminopropan-2-yl phosphate  (cytosol)
   Genes: MMP0231

24. ATP:cobinamide Cobeta-adenosyltransferase, EC 2.5.1.17
   ATP + H2 + Cobinamide -> 2 H+ + Triphosphate + Adenosyl cobinamide  (cytosol)

25. Adenosyl cobinamide kinase, EC 2.7.1.156
   ATP + Adenosyl cobinamide -> H+ + ADP + Adenosyl cobinamide phosphate  (cytosol)

26. Adenosyl cobinamide phosphate guanyltransferase, EC 2.7.7.62
   H+ + GTP + Adenosyl cobinamide phosphate -> PPi + Adenosylcobinamide-GDP  (cytosol)

27. adenosylcobyric acid:(R)-1-aminopropan-2-ol ligase (ADP-forming), EC 6.3.1.10
   H+ + Phosphate + ADP + Adenosyl cobinamide -> ATP + Adenosylcobyric acid + 1-Aminopropan-2-ol  (cytosol)
   Genes: MMP0951

28. adenosylcobyric acid synthase (glutamine-hydrolysing), EC 6.3.5.10
   4 H2O + 4 ATP + 4 L-Glutamine + Adenosyl cobyrinate diamide -> 4 H+ + 4 Phosphate + 4 ADP + 4 L-Glutamate + Adenosylcobyric acid  (cytosol)
   Genes: MMP1215

Subsystem: Coenzyme B12 Biosynthesis